Candidate Homo sapiens genes, from OCR of the figure and alias matching: PTEN, MTOR, INPP4B, PDK1, TSC2, TSC1, CDK6, CDK4
Candidate Mus musculus genes, from OCR of the figure and alias matching: Pten, Mtor, Inpp4b, ras, Pdk1, Tsc2, Tsc1, Cdk6, Cdk4

Caption: The PI3K/Akt/mTOR (PAM) pathway and inhibitors of the pathway tested in phase I-III clinical trials on solid tumors and/or breast cancer. PI3K, phosphoinositide 3 kinase; PTEN, phosphatase and tensin homologue deleted on chromosome ten; AKT, akt murine thymoma viral oncogene; mTORC, mammalian target of rapamycin complex; INPP4B, inositol polyphosphate 4-phosphatase II; 4EBP1, 4E-binding protein 1; TSC, tuberous sclerosis; RAS, rat sarcoma; RAF, rapidly accelerated fibrosarcoma; MEK, mitogen-activated protein kinase; ERK, extracellular signal-regulated kinase; LKB1, liver kinase B1; AMPK, AMP-activated protein kinase.
Paper: PI3K/Akt/mTOR inhibitors in breast cancer. Joycelyn JX Lee, et al. Cancer Biol Med. 2015 Dec;12(4):342-354. PMC4706528, F1
Pathway figure: PI3K/Akt/mTOR (PAM) pathway and inhibitors of the pathway tested in phase I-III clinical trials on solid tumors and/or breast cancer
